Operon: yoaC
Species: Escherichia coli K-12 MG1655
Database: RegulonDB 14.5
Location: 1894133-1894432, forward strand
Promoter sequences: the transcription start is the capital letter

Genes in order:
1. yoaC (b1810): DUF1889 domain-containing protein YoaC

Transcription units:
- yoaC, from promoter yoaCp1 (sigma24), start -167 from yoaC, sequence agcaactctggttttctttcttagctgaacaatctggttatagcgtgcggactgaccgttAaatttctccatcttactgga; activated by CysB-O-acetyl-L-serine, ppGpp. Weak evidence.
